TPI1 (triosephosphate isomerase 1)
Signalling relations curated in SPIKE. Organism: Homo sapiens.

Upstream: MIR15A inhibits (-) TPI1. phenotypic analysis of target gene [Calin 2008, PMID 18362358]
Upstream: CASP1 inhibits (-) TPI1 by proteolytic processing [Shao 2007, PMID 17959595]
Downstream: TPI1 activates (+) Glycolysis by indirect [Boiteux 1981, PMID 6115423]
Interacts with: CFL1 (IP) [PMID 16713569]; UBQLN1 (IP) [PMID 16713569]; SETDB1 (IP) [PMID 16169070]; YWHAZ [PMID 15161933]; DDX24 (IP) [PMID 16169070]; LIPT1 (IP) [PMID 16169070]; CCL11 (IP) [PMID 16169070]